Pathway figure: Selected metabolic pathways involved in vasoconstriction and vasodilation where there is evidence for the action of (poly)phenols
Paper: At the interface of antioxidant signalling and cellular function: Key polyphenol effects. Asimina Kerimi, et al. Mol Nutr Food Res. 2016 Aug;60(8):1770-1788. PMC5021119, F1
Automatic matches of the figure's words to Homo sapiens gene names (unchecked): AKT1, SGCB, NOS3, AKT3, EDN1, FLT1, VEGFC, VEGFD, FLT4, VEGFB, SOD2, KDR, SOD1, SOD3, AKT2, VEGFA, PGF

Caption: Selected metabolic pathways involved in vasoconstriction and vasodilation where there is evidence for the action of (poly)phenols. sGC, soluble guanylyl cyclase; VEGFR, vascular endothelial growth factor receptor; VEGF, vascular endothelial growth factor; SOD, superoxide dismutase; eNOS, endothelial nitric oxide synthase. Thin arrows show direct reactions, dotted arrows indicate pathway with multiple reactions/interactions, and a dot‐dash line indicates movement of molecules.
